Causal activity model. Organism: Saccharomyces cerevisiae S288C.

1. aldose 1-epimerase activity, enabled by GAL10 [GO_REF:0000123]
   beta-D-galactose => alpha-D-galactose [GO_REF:0000123]
   occurs in: cytosol [GO_REF:0000123]
   part of: galactose catabolic process [GO_REF:0000123]
   provides input for step 2 (GAL1 galactokinase activity) [GO_REF:0000123]
2. galactokinase activity, enabled by GAL1 [GO_REF:0000123]
   alpha-D-galactose + ATP(4-) => hydron + ADP(3-) + alpha-D-galactose 1-phosphate(2-) [GO_REF:0000123]
   occurs in: cytosol [GO_REF:0000123]
   part of: galactose catabolic process [GO_REF:0000123]
   provides input for step 3 (GAL7 UDP-glucose:hexose-1-phosphate uridylyltransferase activity) [GO_REF:0000123]
3. UDP-glucose:hexose-1-phosphate uridylyltransferase activity, enabled by GAL7 [GO_REF:0000123]
   alpha-D-galactose 1-phosphate(2-) + UDP-alpha-D-glucose(2-) => alpha-D-glucose 1-phosphate(2-) + UDP-alpha-D-galactose(2-) [GO_REF:0000123]
   occurs in: cytosol [GO_REF:0000123]
   part of: galactose catabolic process [GO_REF:0000123]
   provides input for step 6 (PGM1 phosphoglucomutase activity) [GO_REF:0000123]; step 5 (GAL10 UDP-glucose 4-epimerase activity) [GO_REF:0000123]; step 4 (PGM2 phosphoglucomutase activity) [GO_REF:0000123]
4. phosphoglucomutase activity, enabled by PGM2 [GO_REF:0000123]
   alpha-D-glucose 1-phosphate(2-) => D-glucopyranose 6-phosphate [GO_REF:0000123]
   occurs in: cytosol [GO_REF:0000123]
   part of: galactose catabolic process [GO_REF:0000123]
5. UDP-glucose 4-epimerase activity, enabled by GAL10 [GO_REF:0000123]
   UDP-alpha-D-galactose(2-) => UDP-alpha-D-glucose(2-) [GO_REF:0000123]
   occurs in: cytosol [GO_REF:0000123]
   part of: galactose catabolic process [GO_REF:0000123]
6. phosphoglucomutase activity, enabled by PGM1 [GO_REF:0000123]
   alpha-D-glucose 1-phosphate(2-) => D-glucopyranose 6-phosphate [GO_REF:0000123]
   occurs in: cytosol [GO_REF:0000123]
   part of: galactose catabolic process [GO_REF:0000123]

Gene products: GAL1, GAL10, GAL7, PGM1, PGM2

Model: galactose degradation